Pathway figure: : Ca2+-calpain, cAMP- exchange protein directly activated by cAMP (Epac)- phosphoinositide-specific phospholipase CE (PLCE)-inositol phosphate 3 (IP3), and inositol signaling pathways of autophagy regulation
Paper: Autophagy Function and Regulation in Kidney Disease. Gur P. Kaushal, et al. Biomolecules. 2020 Jan;10(1):100. PMC7022273, Figure 2
Possible Homo sapiens genes, matched automatically to the figure's text: RAP2B, ATG5, TFEB, FOXO1, FOXO3, ATG4B, ATG7, BNIP3, ATG12, MIR21, ATG14, JUN, FOS, HMGB1

Caption: (A): Ca2+-calpain, cAMP- exchange protein directly activated by cAMP (Epac)- phosphoinositide-specific phospholipase C-ε (PLC-ε)-inositol phosphate 3 (IP3), and inositol signaling pathways of autophagy regulation. Calpains cleave α-subunit of G-protein (Gsα) to from active Gsα (Gsαa). Gsαa enhances adenyl cyclase activity to generate cAMP. The cAMP also regulates autophagy via a cAMP-Epac-PLC-ε-IP3pathway to generate Ins (1,4,5) P3 (IP3), which inhibits autophagy in an mTOR-independent manner. Also, calpains activated by cytosolic calcium cleave autophagy proteins ATG538,39 and beclin-138 that can inactivate autophagy. (B): mTORC1-independent regulation of autophagy. TFEB-mediated autophagy induction: In response to renal IR injury, TFEB is translocated to the nucleus and induces lysosomal biogenesis and autophagy. Forkhead box O3 (FoxO3)-mediated autophagy induction: FoxO3 induces activation of TFEB, which upon translocation to the nucleus, transactivates autophagy genes. Also, FoxO3 induces FoxO1, which in association with Rab 7, facilitates the fusion of the lysosome to the autophagosome. Also, janus kinase (JNK), tether containing a UBX domain for GLUT4 (TUG), death-associated protein kinase (DAPK), and p38 regulate autophagy, as shown in the figure.
